Caption: Signaling pathway of TNFR-1. Optimal signaling activity requires receptor trimerization. TNFR-1, with its death domain (DD), initially recruits TRADD (TNFR-associated death domain) and Fas-associated death domain (FADD), forming Complex II, which activates caspase-8 mediated apoptosis. TNFR-1 also induces apoptosis by activating caspase-2 through the recruitment of RIP (receptor-interacting protein), which also has a functional component that can initiate NF-κB and c-Jun activation, both favoring cell survival and proinflammatory functions via Complex I formation. DED, death effector domain; RAIDD, RIP-associated ICH-1-like protein with death domain; IAP, inhibitor of apoptosis proteins; MEKK1, mitogen-activated protein/Erk kinase kinase-1; JNK, c-Jun N-terminal kinase; NIK, NF-κB-inducing kinase; 1-κB/NF-κB, inactive complex of NF-κB that becomes activated when I-kB portion is cleaved.
Paper: The Role of Caspase-2 in Regulating Cell Fate. Vasanthy Vigneswara, et al. Cells. 2020 May;9(5):1259. PMC7290664, F4
Pathway figure: Signaling pathway of TNFR-1
